Organism: Arabidopsis thaliana
Source: PlantGSEA

Genes (25):
CLPC1, CUC2, SHD, CYP79B2, XLG2, JAZ1, AT3G09440, HSP70, AT4G19390, AMT1;2, CYP71B28, AT5G19120, AT4G16660, Hsp70-2, PTAC16, G6PD3, AT1G62510, HSP90.1, PRP4, ERD1, HSC70-1, AT1G80440, VHA-A, SRG1, FMO GS-OX4

Induced during PPV infection but either induced or suppressed by infections of other positive sense RNA viruses (Table S8 PubmedID:18613973)

Gene list: BABU_PPV-INFECTED_UP_RNA-VIRUSE_DIFF
Background Virus infection induces the activation and suppression of global gene expression in the host. Profiling gene expression changes in the host may provide insights into the molecular mechanisms that underlie host physiological and phenotypic responses to virus infection. In this study, the Arabidopsis Affymetrix atH1 array was used to assess global gene expression changes in Arabidopsis thaliana plants infected with Plum pox virus (PPV). To identify early genes in response to PPV infection, an Arabidopsis synchronized single-cell transformation system was developed. Arabidopsis protoplasts were transfected with a PPV infectious clone and global gene expression changes in the transfected protoplasts were profiled. Results Microarray analysis of PPV-infected Arabidopsis leaf tissues identified 2013 and 1457 genes that were significantly (Q ¡Ü 0.05) up- (¡Ý 2.5 fold) and downregulated (¡Ü -2.5 fold), respectively. Genes associated with soluble sugar, starch and amino acid, intracellular membrane/membrane-bound organelles, chloroplast, and protein fate were upregulated, while genes related to development/storage proteins, protein synthesis and translation, and cell wall-associated components were downregulated. These gene expression changes were associated with PPV infection and symptom development. Further transcriptional profiling of protoplasts transfected with a PPV infectious clone revealed the upregulation of defence and cellular signalling genes as early as 6 hours post transfection. A cross sequence comparison analysis of genes differentially regulated by PPV-infected Arabidopsis leaves against uniEST sequences derived from PPV-infected leaves of Prunus persica, a natural host of PPV, identified orthologs related to defence, metabolism and protein synthesis. The cross comparison of genes differentially regulated by PPV infection and by the infections of other positive sense RNA viruses revealed a common set of 416 genes. These identified genes, particularly the early responsive genes, may be critical in virus infection. Conclusion Gene expression changes in PPV-infected Arabidopsis are the molecular basis of stress and defence-like responses, PPV pathogenesis and symptom development. The differentially regulated genes, particularly the early responsive genes, and a common set of genes regulated by infections of PPV and other positive sense RNA viruses identified in this study are candiDates suiTable for further functional characterization to shed lights on molecular virus-host interactions
Authors: Liming Lai and Xijin Ge
Collection: Literature
